Organism: Homo sapiens
Category: Metabolite Pathway / Metabolic

## Proteins
Solute carrier organic anion transporter family member 1B1 (SLCO1B1, Q9Y6L6)

## Compounds and other labels in the diagram
Calcium; Liver

## Summary
Calcium glycerophosphate is a drug that is not metabolized by the human body as determined by current research and biotransformer analysis. Calcium glycerophosphate passes through the liver and is then excreted from the body mainly through the kidney.

## References
PMID 29126136, PMID 10358072, PMID 10601278, PMID 10644574

Pathway: Calcium glycerophosphate Drug Metabolism (SMP0130545)